Complex: LGR4-TNFSF11 complex
Species: Homo sapiens
Database: CORUM
Description: In addition to TNFRSF11A (RANK) and osteoprotegerin (OPG; TNFRSF11B), leucine-rich repeat-containing G-protein-coupled receptor 4 (LGR4; GPR48) is another receptor for TNFSF11(RANKL). LGR4 competes with the RANK for the binding of RANKL and suppresses canonical RANK signaling during osteoclast differentiation. RANKL binding to LGR4 activates the Galpha(q)-Ca2+ and GSK3-beta signaling, an action that suppresses the expression and activity of NFATC1 during osteoclastogenesis. Soluble LGR4-ECD protein ameliorates bone loss.
Synonyms: LGR4-RANKL complex
Functions: tumor necrosis factor receptor superfamily complex; transmembrane signaling receptor activity; G protein-coupled receptor signaling pathway; regulation of G protein-coupled receptor signaling pathway; tumor necrosis factor-mediated signaling pathway; negative regulation of osteoclast differentiation
Cell line: HEK293T
Purification: anti bait coimmunoprecipitation
Reference: PMID 27064449

Subunits (2):
- LGR4 (leucine rich repeat containing G protein-coupled receptor 4): Leucine-rich repeat-containing G-protein coupled receptor 4
- TNFSF11 (TNF superfamily member 11): Tumor necrosis factor ligand superfamily member 11
